Pathway figure: Non-Canonical Roles of Dengue Virus Non-Structural Proteins
Paper: PMC5371797
Candidate Homo sapiens genes, from OCR of the figure and alias matching: CS, MAVS, TBK1, IRF3
